An enzyme

Reaction:
S-adenosyl-L-methionine + phospholipid olefinic fatty acid = S-adenosyl-L-homocysteine + phospholipid cyclopropane fatty acid

Reactions in KEGG:
S-Adenosyl-L-methionine + Phospholipid olefinic fatty acid <=> S-Adenosyl-L-homocysteine + Phospholipid cyclopropane fatty acid (R03411)

Substrates:
S-adenosyl-L-methionine; phospholipid olefinic fatty acid

Products:
S-adenosyl-L-homocysteine; phospholipid cyclopropane fatty acid

Name of this enzyme: cyclopropane-fatty-acyl-phospholipid synthase
EC 2.1.1.79
Class: Transferases > Transferring one-carbon groups > Methyltransferases
Systematic name: S-adenosyl-L-methionine:unsaturated-phospholipid methyltransferase (cyclizing)
Also called: cyclopropane synthetase; unsaturated-phospholipid methyltransferase; cyclopropane synthase; cyclopropane fatty acid synthase; cyclopropane fatty acid synthetase; CFA synthase

Comment:
The enzyme adds a methylene group across the 9,10 position of a Delta9-olefinic acyl chain in phosphatidylethanolamine or, more slowly, phosphatidylglycerol or phosphatidylinositol, forming a cyclopropane derivative (cf. EC 2.1.1.16 methylene-fatty-acyl-phospholipid synthase).

Orthologs:
cyclopropane-fatty-acyl-phospholipid synthase (cfa, K00574): Arabidopsis AT3G23510, AT3G23530; E. coli cfa

History:
EC 2.1.1.79 created 1986

References:
CHUNG AE and LAW JH. CYCLOPROPANE FATTY ACID SYNTHETASE: PARTIAL PURIFICATION AND PROPERTIES. Biochemistry 3:967-74 (1964) PMID:14214089
ZALKIN H et al. Enzymatic synthesis of cyclopropane fatty acids catalyzed by bacterial extracts. J Biol Chem 238:1242-8 (1963) PMID:14003136
